Ligand: Inhba+Inhbb
Organism: Mus musculus

Receptors in cell-cell communication lists:
Acvr1b+Acvr2a: listed by CellChatDB v2, LIANA mouse consensus; ACTIVIN signalling; secreted signaling; PMID 2457849, 22991378
Acvr1b+Acvr2b: listed by CellChatDB v2, LIANA mouse consensus; ACTIVIN signalling; secreted signaling; PMID 2457849, 22991378
Acvr1c+Acvr2a: listed by CellChatDB v2, LIANA mouse consensus; ACTIVIN signalling; secreted signaling; PMID 2457849, 22991378
Acvr1c+Acvr2b: listed by CellChatDB v2, LIANA mouse consensus; ACTIVIN signalling; secreted signaling; PMID 2457849, 22991378
Acvr1+Acvr2a: listed by LIANA mouse consensus
Acvr1+Acvr2b: listed by LIANA mouse consensus